Globoside NeuGc-GalGb4Cer (d18:1(4E))
=====================================

SwissLipids class SLM:000758254.
Synonyms: NeuGc-(2->3)-beta-D-Gal-(1->3)-beta-D-GalNAc-(1->3)-alpha-D-Gal-(1->4)-beta-D-Gal-(1->4)-beta-D-Glc-(1<->1')-ceramide(d18:1(4E))
Parent class: Globoside NeuGc-GalGb4Cer
Formula: C62H105N3O37R
SMILES: [C@H]([C@@H](/C=C/CCCCCCCCCCCCC)O)(NC(=O)*)CO[C@@H]1O[C@@H]([C@@H](O[C@@H]2O[C@@H]([C@H](O[C@@H]3[C@@H]([C@@H](O[C@H]4[C@@H]([C@H]([C@@H](O)[C@H](O4)CO)O[C@@H]5O[C@@H]([C@H](O)[C@@H]([C@H]5O)O[C@]6(O[C@]([C@@H]([C@H](C6)O)NC(CO)=O)([C@@H]([C@H](O)CO)O)[H])C([O-])=O)CO)NC(C)=O)[C@H]([C@H](O3)CO)O)O)[C@@H]([C@H]2O)O)CO)[C@@H]([C@H]1O)O)CO
ChEBI: CHEBI:141171
Lipid structures in the class: 85